Slc34a3 (MGI:MGI:2159410)
GO-CAM causal activity model. Organism: Mus musculus.

Annotated activities:
- Slc34a3 acts causally upstream of or within phosphate ion transport [direct assay: PMID 12690469]
- Slc34a3 has sodium:phosphate symporter activity [direct assay: PMID 12690469]
Other statements:
- Slc34a3 (located in apical plasma membrane) [direct assay: PMID 12690469]
- Slc34a3 (located in brush border) [direct assay: PMID 12690469]